Drug group: Phenethylamine anorexic
KEGG drug group DG01704

[Class]
- Gastrointestinal agent
- DG01705  Anoretic

[Members]
- Phentermine
- D05458  Phentermine (USAN/INN)
- D05459  Phentermine hydrochloride (USP)  <US>
- Fenfluramine
- D07945  Fenfluramine (INN)
- D04148  Fenfluramine hydrochloride (JAN/USAN)  <JP/US>
- Amfepramone
- D07444  Amfepramone (INN); Diethylpropion (BAN)
- D03801  Diethylpropion hydrochloride (USP)  <US>
- Dexfenfluramine
- D07805  Dexfenfluramine (INN)
- D03713  Dexfenfluramine hydrochloride (USAN)
- D07114  Etilamfetamine (INN)
- Cathine
- D07627  Cathine (INN)
- D07628  Cathine hydrochloride
- D07115  Clobenzorex (INN)
- Mefenorex
- D07891  Mefenorex (DCF)
- D04893  Mefenorex hydrochloride (USAN)
- Sibutramine
- D08513  Sibutramine (INN)
- D02571  Sibutramine hydrochloride (USP); Sibutramine hydrochloride hydrate (JAN)
- Benfluorex
- D07192  Benfluorex (INN/BAN)
- D07508  Benfluorex hydrochloride
- Phendimetrazine
- D08347  Phendimetrazine (INN)
- D02080  Phendimetrazine tartrate (USP)  <US>
- D08348  Phendimetrazine hydrochloride
- Benzfetamine
- D07514  Benzfetamine (INN)
- D07515  Benzfetamine hydrochloride  <US>
- Fenproporex
- D07947  Fenproporex (INN)
- D07948  Fenproporex hydrochloride
- D02702  Talibegron hydrochloride (USAN)
- D02926  Amphecloral (USAN); Amfecloral (INN)
- D03476  Chlorphentermine hydrochloride (USAN)
- D03566  Clortermine hydrochloride (USAN)
- D04205  Fludorex (USAN)
- D04704  Levamfetamine succinate (USAN)
- D05454  Phenmetrazine hydrochloride (USP)
- D12707  Brolamfetamine (INN)
